Arginine deiminase (gene ARCA, UniProt Q6AA78, HMDBP12498); also called ADI, Arginine dihydrolase, AD

Organism: Cutibacterium acnes KPA171202
EC: 3.5.3.6

Associated metabolites
Carbamoyl

Pathways
Arginine biosynthesis (map00220); Biosynthesis of secondary metabolites (map01110); L-arginine degradation via ADI pathway

Gene Ontology
Biological process: arginine catabolic process to ornithine
Cellular component: cytoplasm
Molecular function: arginine deiminase activity

References
PMID 15286373